A compound

Properties:
- Formula: C22H30O6
- Exact mass: 390.2042
- Mol weight: 390.47

Classification:
- Phytochemical compounds > Terpenoids > Sesquiterpenoids (C15) > Germacrenes

The compound described above: Laserolide
KEGG compound C09491

Cross-references:
- CAS: 26560-24-7
- PubChem: 11682
- KNApSAcK: C00003313
- NIKKAJI: J55.549E
